Reaction: H+ + NADPH + O2 + 4-Hydroxy-3-methylacetophenone <-> H2O + NADP+ + 4-Hydroxy-3-methylphenyl acetate (SABIO-RK)
MetaNetX Reaction: MNXR131233

Pseudomonas fluorescens: 4-hydroxyacetophenone monooxygenase (EC 1.14.13.84), hapE (Q93TJ5). Source: 4-Hydroxyacetophenone monooxygenase from Pseudomonas fluorescens ACB. A novel flavoprotein catalyzing Baeyer-Villiger oxidation of aromatic compounds (PMID 11322873).
  - NADPH + O2 + 4-Hydroxy-3-methylacetophenone + H+ => 4-Hydroxy-3-methylphenyl acetate + NADP+ + H2O; cofactor FAD; pH 8, 30 °C; concentration(unknown compound) 5e-08 to 1e-07 M, Km(4-Hydroxy-3-methylacetophenone) 0.00038 ± 2.7e-05 M, concentration(NADPH) 0.00025 M, kcat/Km(4-Hydroxy-3-methylacetophenone) 1.4e+04 M^-1 s^-1, kcat 5.4 ± 0.1 s^-1, concentration(4-Hydroxy-3-methylacetophenone) 2e-06 to 0.005 M